sulfur metabolism (propanesulfonate) (PW000924)

Organism: Escherichia coli K-12 MG1655
Source: ECMDB

Proteins
3'(2'),5'-bisphosphate nucleotidase cysQ (cysQ, b4214, P22255); 3-mercaptopyruvate sulfurtransferase (sseA, b2521, P31142); Adenylyl-sulfate kinase (cysC, b2750, P0A6J1); Aliphatic sulfonates import ATP-binding protein SsuB (ssuB, b0933, P0AAI1); Alkanesulfonate monooxygenase (ssuD, b0935, P80645); Alpha-ketoglutarate-dependent taurine dioxygenase (tauD, b0368, P37610); Cystathionine beta-lyase metC (metC, b3008, P06721); Cysteine synthase A (cysK, b2414, P0ABK5); Cysteine synthase B (cysM, b2421, P16703); Phosphoadenosine phosphosulfate reductase (cysH, b2762, P17854); Protein malY (malY, b1622, P23256); Putative aliphatic sulfonates transport permease protein ssuC (ssuC, b0934, P75851); Putative aliphatic sulfonates-binding protein (ssuA, b0936, P75853); Sulfate adenylyltransferase subunit 1 (cysN, b2751, P23845); Sulfate adenylyltransferase subunit 2 (cysD, b2752, P21156); Sulfate transport system permease protein cysT (cysU, b2424, P16701); Sulfate transport system permease protein cysW (cysW, b2423, P0AEB0); Sulfate-binding protein (sbp, b3917, P0AG78); Sulfate/thiosulfate import ATP-binding protein cysA (cysA, b2422, P16676); Sulfite reductase [NADPH] flavoprotein alpha-component (cysJ, b2764, P38038); Sulfite reductase [NADPH] hemoprotein beta-component (cysI, b2763, P17846); Taurine import ATP-binding protein TauB (tauB, b0366, Q47538); Taurine transport system permease protein tauC (tauC, b0367, Q47539); Taurine-binding periplasmic protein (tauA, b0365, Q47537); Thiosulfate sulfurtransferase PspE (pspE, b1308, P23857); Thiosulfate sulfurtransferase glpE (glpE, b3425, P0A6V5); Tryptophanase (tnaA, b3708, P0A853)

Metabolites
2-Aminoacrylic acid; 2-Iminopropanoate; 3-(N-morpholino)propanesulfonate; ADP; Acetic acid; Adenosine 3',5'-diphosphate; Adenosine phosphosulfate; Adenosine triphosphate; Aminoacetaldehyde; Ammonium; Betaine aldehyde; Carbon dioxide; Cyanide; FMNH2; Flavin Mononucleotide; Hydrogen ion; Hydrogen sulfide; L-Cysteine; Magnesium; NADP; NADPH; O-Acetylserine; Oxoglutaric acid; Oxygen; Phosphate; Phosphoadenosine phosphosulfate; Pyridoxal 5'-phosphate; Pyrophosphate; Pyruvic acid; Succinic acid; Sulfate; Sulfite; Taurine; Thiocyanate; Thiosulfate; Water

Reactions of these enzymes among the pathway's metabolites
1. Adenosine triphosphate + Water + Sulfate => Adenosine diphosphate + Phosphate + Hydrogen ion + Sulfate + ADP; enzyme: Sulfate transport system permease protein cysT (cysU), Sulfate transport system permease protein cysW (cysW), Sulfate-binding protein (sbp), Sulfate/thiosulfate import ATP-binding protein cysA (cysA)
2. Adenosine triphosphate + Hydrogen ion + Sulfate => Adenosine phosphosulfate + Pyrophosphate; enzyme: Sulfate adenylyltransferase subunit 1 (cysN), Sulfate adenylyltransferase subunit 2 (cysD)
3. Adenosine phosphosulfate + Adenosine triphosphate => Phosphoadenosine phosphosulfate + Adenosine diphosphate + Hydrogen Ion; enzyme: Adenylyl-sulfate kinase (cysC)
4. Phosphoadenosine phosphosulfate + Water <=> Phosphate + Adenosine phosphosulfate; enzyme: 3'(2'),5'-bisphosphate nucleotidase cysQ (cysQ)
5. Taurine + Adenosine triphosphate + Water => Taurine + Adenosine diphosphate + Phosphate + Hydrogen ion + ADP; enzyme: Taurine import ATP-binding protein TauB (tauB), Taurine transport system permease protein tauC (tauC), Taurine-binding periplasmic protein (tauA)
6. Taurine + Oxoglutaric acid + Oxygen => Sulfite + Succinic acid + Aminoacetaldehyde + Carbon dioxide; enzyme: Alpha-ketoglutarate-dependent taurine dioxygenase (tauD)
7. 3 NADPH + 5 Hydrogen ion + Sulfite => Hydrogen sulfide + 3 Water + 3 NADP; enzyme: Sulfite reductase [NADPH] flavoprotein alpha-component (cysJ), Sulfite reductase [NADPH] hemoprotein beta-component (cysI)
8. O-Acetylserine + Hydrogen sulfide => Hydrogen Ion + Acetic acid + L-Cysteine; enzyme: Cysteine synthase A (cysK), Cysteine synthase B (cysM)
9. L-Cysteine => Hydrogen Ion + Hydrogen sulfide + 2-Aminoacrylic acid; enzyme: Cystathionine beta-lyase metC (metC), Cysteine synthase A (cysK), Cysteine synthase B (cysM), Protein malY (malY), Tryptophanase (tnaA)
10. Cyanide + Thiosulfate => Thiocyanate + Sulfite + Hydrogen ion; enzyme: 3-mercaptopyruvate sulfurtransferase (sseA), Thiosulfate sulfurtransferase PspE (pspE), Thiosulfate sulfurtransferase glpE (glpE)
11. O-Acetylserine => Hydrogen Ion + Acetic acid + L-Cysteine; enzyme: Cysteine synthase B (cysM)